Curated chemical-gene interactions, Comparative Toxicogenomics Database
Organism: Macaca mulatta

The compound results in decreased expression of mRNA:
- REL, RELB (PMID 28208028)

Interactions in context:
- the compound inhibits the reaction [Antigens, Bacterial results in increased expression of CXCL8 protein] (PMID 28208028)
- the compound inhibits the reaction [lipopolysaccharide, E. coli O26-B6 results in increased expression of CXCL8 protein] (PMID 28208028)
- the compound inhibits the reaction [Antigens, Bacterial results in increased expression of IL6 protein] (PMID 28208028)
- the compound inhibits the reaction [lipopolysaccharide, E. coli O26-B6 results in increased expression of IL6 protein] (PMID 28208028)

Compound: Smoke (MeSH D012906)
